Relations of Homo sapiens STPG3 in Comparative Toxicogenomics Database, through Pathway Commons

STPG3 is affected by 3,3',5,5'-tetrabromobisphenol A [PMID 33476716]; benzo[a]pyrene [PMID 27901495, 30157460]; benzo[e]pyrene [PMID 30157460]; iron dichloride [PMID 35984750]; methapyrilene [PMID 30157460]; valproic acid [PMID 29154799].